CUL4A-DDB1-WDR5 complex
Homo sapiens, CORUM

WDR5, DDB1 and CUL4A can interact with the H3 N-terminal peptide containing methylated K4, but not its unmodified form in cell lysates, suggesting that these interactions are specific for methylated histone H3.

Functions: proteasomal protein catabolic process
Cell line: HeLa cells
Purification: coimmunoprecipitation
Reference: PMID 17041588

Subunits (3):
- CUL4A (cullin 4A): Cullin-4A
- DDB1 (damage specific DNA binding protein 1): DNA damage-binding protein 1
- WDR5 (WD repeat domain 5): WD repeat-containing protein 5
